Organism: Homo sapiens

Regulation collected from pathway and interaction resources:
1. Signalling regulators without a cited paper, each activates [this gene product]: NGF, NGFR, SORT1, TNF [Wang]; NSMAF [Cui2007, KEGG, Wang]
2. AR (Androgen receptor) regulates transcription of [this gene product] [HTRIdb; PMID 20610535]

Intercellular roles and location: intracellular, plasma membrane, receptor, transmembrane

Target: SMPD2
Identifier: O60906
Protein name: Sphingomyelin phosphodiesterase 2